Aldose 1-epimerase (gene GALM, UniProt Q96C23, HMDBP07277, locus 2p22.1); also called Galactose mutarotase, SubName: Putative uncharacterized protein LOC130589, SubName: cDNA FLJ75695, highly similar to Homo sapiens galactose mutarotase (aldose 1-epimerase) (GALM), mRNA

Organism: Homo sapiens
Type: enzyme
EC: 5.1.3.3
Location: Cytoplasm (Probable)
General function: Involved in isomerase activity
Specific function: Mutarotase converts alpha-aldose to the beta-anomer. It is active on D-glucose, L-arabinose, D-xylose, D-galactose, maltose and lactose (By similarity).
Domains: Aldose_epim (PF01263)

Reactions
alpha-D-Glucose = D-Glucose (experimental data; R01602)

Pathways
Fanconi-bickel syndrome (SMP00572); Fructose-1,6-diphosphatase deficiency (SMP00562); Glycogen Storage Disease Type 1A (GSD1A) or Von Gierke Disease (SMP00374); Glycogenosis, Type IA. Von gierke disease (SMP00581); Glycogenosis, Type IB (SMP00573); Glycogenosis, Type IC (SMP00574); Glycogenosis, Type VII. Tarui disease (SMP00531); Glycolysis / Gluconeogenesis (map00010); Glycolysis / Gluconeogenesis (map00010); Glycolysis / Gluconeogenesis (map00010); hexose metabolism; Phosphoenolpyruvate carboxykinase deficiency 1 (PEPCK1) (SMP00560); Triosephosphate isomerase (SMP00563)

Associated metabolites
alpha-D-Glucose; D-Glucose

Gene Ontology
Biological process: hexose metabolic process
Cellular component: cytoplasm
Function: isomerase activity; catalytic activity; binding; carbohydrate binding
Molecular function: aldose 1-epimerase activity; carbohydrate binding
Process: monosaccharide metabolic process; metabolic process; carbohydrate metabolic process; hexose metabolic process; primary metabolic process; alcohol metabolic process; small molecule metabolic process

References
PMID 15489334, PMID 19413330, PMID 11181995, PMID 12753898, PMID 15026423